MNXR114548: validamine 7-phosphate valienyltransferase

Reaction: NDP-1-epi-valienol (MNXM163865) + 2-Amino-1,5-anhydro-2-deoxyglucitol (MNXM165664) = Salbostatin 6'-phosphate (MNXM165148) + NDP (MNXM735702)
Not balanced or not checked.
Compounds:
- NDP-1-epi-valienol (MNXM163865; keggC:C21210), C12H21O14P2*, charge 0, SMILES [*][C@@H]1O[C@H](COP(=O)(O)OP(=O)(O)O[C@@H]2C=C(CO)[C@@H](O)[C@H](O)[C@H]2O)[C@@H](O)[C@H]1O
- 2-Amino-1,5-anhydro-2-deoxyglucitol (MNXM165664; chebi:182942), C6H14NO7P, charge 0, SMILES N[C@H]1CO[C@H](COP(=O)(O)O)[C@@H](O)[C@@H]1O
- Salbostatin 6'-phosphate (MNXM165148; chebi:190271), C13H24NO11P, charge 0, SMILES O=P(O)(O)OC[C@H]1OC[C@H](N[C@H]2C=C(CO)[C@@H](O)[C@H](O)[C@H]2O)[C@@H](O)[C@@H]1O
- NDP (MNXM735702; keggC:C00454), C5H11O10P2*, charge 0, SMILES [*][C@@H]1O[C@H](COP(=O)(O)OP(=O)(O)O)[C@@H](O)[C@H]1O
EC numbers: 2.5.1.135 (validamine 7-phosphate valienyltransferase)

The same reaction in each source database:
- KEGG R11250: NDP-1-epi-valienol + 2-Amino-1,5-anhydro-2-deoxyglucitol <=> Salbostatin 6'-phosphate + NDP
